One subsystem of iSbBS512_1146, a genome-scale metabolic model of Shigella boydii CDC 3083-94: 289 reactions and 192 genes (part 1 of 2).

reaction | equation | compartment | EC | gene rule | PMID
2-Acyl-sn-glycero-3-phosphatidate (n-C12:0) transporter via facilitated diffusion (periplasm) | 2-dodecanoyl-sn-glycerol 3-phosphate [periplasm] → 2-dodecanoyl-sn-glycerol 3-phosphate [cytosol] | several | - | lplT | -
2-Acyl-sn-glycero-3-phosphatidate (n-C14:0) transporter via facilitated diffusion (periplasm) | 2-tetradecanoyl-sn-glycerol 3-phosphate [periplasm] → 2-tetradecanoyl-sn-glycerol 3-phosphate [cytosol] | several | - | lplT | -
2-Acyl-sn-glycero-3-phosphatidate (n-C14:1) transporter via facilitated diffusion (periplasm) | 2-tetradec-7-enoyl-sn-glycerol 3-phosphate [periplasm] → 2-tetradec-7-enoyl-sn-glycerol 3-phosphate [cytosol] | several | - | lplT | -
2-Acyl-sn-glycero-3-phosphatidate (n-C16:0) transporter via facilitated diffusion (periplasm) | 2-hexadecanoyl-sn-glycerol 3-phosphate [periplasm] → 2-hexadecanoyl-sn-glycerol 3-phosphate [cytosol] | several | - | lplT | -
2-Acyl-sn-glycero-3-phosphatidate (n-C16:1) transporter via facilitated diffusion (periplasm) | 2-hexadec-9-enoyl-sn-glycerol 3-phosphate [periplasm] → 2-hexadec-9-enoyl-sn-glycerol 3-phosphate [cytosol] | several | - | lplT | -
2-Acyl-sn-glycero-3-phosphatidate (n-C18:0) transporter via facilitated diffusion (periplasm) | 2-octadecanoyl-sn-glycerol 3-phosphate [periplasm] → 2-octadecanoyl-sn-glycerol 3-phosphate [cytosol] | several | - | lplT | -
2-Acyl-sn-glycero-3-phosphatidate (n-C18:1) transporter via facilitated diffusion (periplasm) | 2-octadec-11-enoyl-sn-glycerol 3-phosphate [periplasm] → 2-octadec-11-enoyl-sn-glycerol 3-phosphate [cytosol] | several | - | lplT | -
2-Acyl-sn-glycero-3-phosphoethanolamine (n-C12:0) transporter via facilitated diffusion (periplasm) | 2-Acyl-sn-glycero-3-phosphoethanolamine (n-C12:0) [periplasm] → 2-Acyl-sn-glycero-3-phosphoethanolamine (n-C12:0) [cytosol] | several | - | lplT | -
2-Acyl-sn-glycero-3-phosphoethanolamine (n-C14:0) transporter via facilitated diffusion (periplasm) | 2-Acyl-sn-glycero-3-phosphoethanolamine (n-C14:0) [periplasm] → 2-Acyl-sn-glycero-3-phosphoethanolamine (n-C14:0) [cytosol] | several | - | lplT | -
2-Acyl-sn-glycero-3-phosphoethanolamine (n-C14:1) transporter via facilitated diffusion (periplasm) | 2-Acyl-sn-glycero-3-phosphoethanolamine (n-C14:1) [periplasm] → 2-Acyl-sn-glycero-3-phosphoethanolamine (n-C14:1) [cytosol] | several | - | lplT | -
2-Acyl-sn-glycero-3-phosphoethanolamine (n-C16:0) transporter via facilitated diffusion (periplasm) | 2-Acyl-sn-glycero-3-phosphoethanolamine (n-C16:0) [periplasm] → 2-Acyl-sn-glycero-3-phosphoethanolamine (n-C16:0) [cytosol] | several | - | lplT | -
2-Acyl-sn-glycero-3-phosphoethanolamine (n-C16:1) transporter via facilitated diffusion (periplasm) | 2-Acyl-sn-glycero-3-phosphoethanolamine (n-C16:1) [periplasm] → 2-Acyl-sn-glycero-3-phosphoethanolamine (n-C16:1) [cytosol] | several | - | lplT | -
2-Acyl-sn-glycero-3-phosphoethanolamine (n-C18:0) transporter via facilitated diffusion (periplasm) | 2-Acyl-sn-glycero-3-phosphoethanolamine (n-C18:0) [periplasm] → 2-Acyl-sn-glycero-3-phosphoethanolamine (n-C18:0) [cytosol] | several | - | lplT | -
2-Acyl-sn-glycero-3-phosphoethanolamine (n-C18:1) transporter via facilitated diffusion (periplasm) | 2-Acyl-sn-glycero-3-phosphoethanolamine (n-C18:1) [periplasm] → 2-Acyl-sn-glycero-3-phosphoethanolamine (n-C18:1) [cytosol] | several | - | lplT | -
1,2 diacylglycerol transport via flipping (periplasm to cytoplasm, n-C12:0) | 1,2-Diacyl-sn-glycerol (didodecanoyl, n-C12:0) [periplasm] → 1,2-Diacyl-sn-glycerol (didodecanoyl, n-C12:0) [cytosol] | several | - | - | -
1,2 diacylglycerol transport via flipping (periplasm to cytoplasm, n-C14:0) | 1,2-Diacyl-sn-glycerol (ditetradecanoyl, n-C14:0) [periplasm] → 1,2-Diacyl-sn-glycerol (ditetradecanoyl, n-C14:0) [cytosol] | several | - | - | -
1,2 diacylglycerol transport via flipping (periplasm to cytoplasm, n-C14:1) | 1,2-Diacyl-sn-glycerol (ditetradec-7-enoyl, n-C14:1) [periplasm] → 1,2-Diacyl-sn-glycerol (ditetradec-7-enoyl, n-C14:1) [cytosol] | several | - | - | -
1,2 diacylglycerol transport via flipping (periplasm to cytoplasm, n-C16:0) | 1,2-Diacyl-sn-glycerol (dihexadecanoyl, n-C16:0) [periplasm] → 1,2-Diacyl-sn-glycerol (dihexadecanoyl, n-C16:0) [cytosol] | several | - | - | -
1,2 diacylglycerol transport via flipping (periplasm to cytoplasm, n-C16:1) | 1,2-Diacyl-sn-glycerol (dihexadec-9-enoyl, n-C16:1) [periplasm] → 1,2-Diacyl-sn-glycerol (dihexadec-9-enoyl, n-C16:1) [cytosol] | several | - | - | -
1,2 diacylglycerol transport via flipping (periplasm to cytoplasm, n-C18:0) | 1,2-Diacyl-sn-glycerol (dioctadecanoyl, n-C18:0) [periplasm] → 1,2-Diacyl-sn-glycerol (dioctadecanoyl, n-C18:0) [cytosol] | several | - | - | -
2-Acyl-sn-glycero-3-phosphoglycerol (n-C12:0) transporter via facilitated diffusion (periplasm) | 2-Acyl-sn-glycero-3-phosphoglycerol (n-C12:0) [periplasm] → 2-Acyl-sn-glycero-3-phosphoglycerol (n-C12:0) [cytosol] | several | - | lplT | -
2-Acyl-sn-glycero-3-phosphoglycerol (n-C14:0) transporter via facilitated diffusion (periplasm) | 2-Acyl-sn-glycero-3-phosphoglycerol (n-C14:0) [periplasm] → 2-Acyl-sn-glycero-3-phosphoglycerol (n-C14:0) [cytosol] | several | - | lplT | -
2-Acyl-sn-glycero-3-phosphoglycerol (n-C14:1) transporter via facilitated diffusion (periplasm) | 2-Acyl-sn-glycero-3-phosphoglycerol (n-C14:1) [periplasm] → 2-Acyl-sn-glycero-3-phosphoglycerol (n-C14:1) [cytosol] | several | - | lplT | -
2-Acyl-sn-glycero-3-phosphoglycerol (n-C16:0) transporter via facilitated diffusion (periplasm) | 2-Acyl-sn-glycero-3-phosphoglycerol (n-C16:0) [periplasm] → 2-Acyl-sn-glycero-3-phosphoglycerol (n-C16:0) [cytosol] | several | - | lplT | -
2-Acyl-sn-glycero-3-phosphoglycerol (n-C16:1) transporter via facilitated diffusion (periplasm) | 2-Acyl-sn-glycero-3-phosphoglycerol (n-C16:1) [periplasm] → 2-Acyl-sn-glycero-3-phosphoglycerol (n-C16:1) [cytosol] | several | - | lplT | -
2-Acyl-sn-glycero-3-phosphoglycerol (n-C18:0) transporter via facilitated diffusion (periplasm) | 2-Acyl-sn-glycero-3-phosphoglycerol (n-C18:0) [periplasm] → 2-Acyl-sn-glycero-3-phosphoglycerol (n-C18:0) [cytosol] | several | - | lplT | -
1,2 diacylglycerol transport via flipping (periplasm to cytoplasm, n-C18:1) | 1,2-Diacyl-sn-glycerol (dioctadec-11-enoyl, n-C18:1) [periplasm] → 1,2-Diacyl-sn-glycerol (dioctadec-11-enoyl, n-C18:1) [cytosol] | several | - | - | -
(R)-Propane-1,2-diol facilitated transport (periplasm) | (R)-Propane-1,2-diol [periplasm] ⇌ (R)-Propane-1,2-diol [cytosol] | several | - | - | -
(S)-Propane-1,2-diol facilitated transport (periplasm) | (S)-Propane-1,2-diol [periplasm] ⇌ (S)-Propane-1,2-diol [cytosol] | several | - | - | -
2-Acyl-sn-glycero-3-phosphoglycerol (n-C18:1) transporter via facilitated diffusion (periplasm) | 2-Acyl-sn-glycero-3-phosphoglycerol (n-C18:1) [periplasm] → 2-Acyl-sn-glycero-3-phosphoglycerol (n-C18:1) [cytosol] | several | - | lplT | -
2,3-diaminopropionate transport in via proton symport | 2,3-diaminopropionate [periplasm] + H+ [periplasm] → 2,3-diaminopropionate [cytosol] + H+ [cytosol] | several | - | - | -
3-hydroxypropionate transport via proton symport (periplasm) | 3-Hydroxypropanoate [cytosol] + H+ [cytosol] → 3-Hydroxypropanoate [periplasm] + H+ [periplasm] | several | - | - | -
5-Methylthio-D-ribose transport via proton symport (periplasm) | 5-Methylthio-D-ribose [cytosol] + H+ [cytosol] → 5-Methylthio-D-ribose [periplasm] + H+ [periplasm] | several | - | - | -
Acetaldehyde reversible transport (periplasm) | Acetaldehyde [periplasm] ⇌ Acetaldehyde [cytosol] | several | - | none (spontaneous) | -
N-Acetyl-D-glucosamine transport via PEP:Pyr PTS  (periplasm) | N-Acetyl-D-glucosamine [periplasm] + Phosphoenolpyruvate [cytosol] → N-Acetyl-D-glucosamine 6-phosphate [cytosol] + Pyruvate [cytosol] | several | - | (crr and ptsG and ptsH and ptsI) or (nagE and ptsH and ptsI) | -
Pyruvate reversible transport via proton symport (periplasm) | H+ [periplasm] + Pyruvate [periplasm] ⇌ H+ [cytosol] + Pyruvate [cytosol] | several | - | - | -
N-acetyl-D-mannosamine transport via PTS  (periplasm) | N-Acetyl-D-mannosamine [periplasm] + Phosphoenolpyruvate [cytosol] → N-Acetyl-D-mannosamine 6-phosphate [cytosol] + Pyruvate [cytosol] | several | - | manX and manY and manZ and ptsH and ptsI | -
N-acetylmuramate transport via PEP:Pyr PTS (periplasm) | N-Acetylmuramate [periplasm] + Phosphoenolpyruvate [cytosol] → N-acetylmuramate 6-phosphate [cytosol] + Pyruvate [cytosol] | several | - | crr and murP and ptsH and ptsI | -
N-acetylneuraminate proton symport (periplasm) | N-Acetylneuraminate [periplasm] + H+ [periplasm] → N-Acetylneuraminate [cytosol] + H+ [cytosol] | several | - | nanT1 | -
O-Acetyl-L-serine export via facilitated transport | O-Acetyl-L-serine [cytosol] → O-Acetyl-L-serine [periplasm] | several | - | SbBS512_E2958 | -
Acetate reversible transport via proton symport (periplasm) | Acetate [periplasm] + H+ [periplasm] ⇌ Acetate [cytosol] + H+ [cytosol] | several | - | - | -
Na+/Acetate symport (periplasm) | Acetate [periplasm] + Sodium [periplasm] → Acetate [cytosol] + Sodium [cytosol] | several | - | actP | -
Adenine transport via proton symport (reversible) (periplasm) | Adenine [periplasm] + H+ [periplasm] ⇌ Adenine [cytosol] + H+ [cytosol] | several | - | yicE or SbBS512_E4208 | -
2-oxoglutarate reversible transport via symport (periplasm) | 2-Oxoglutarate [periplasm] + H+ [periplasm] ⇌ 2-Oxoglutarate [cytosol] + H+ [cytosol] | several | - | kgtP | -
D-alanyl-D-alanine (DalaDala) transport via ABC system (periplasm) | D-Alanyl-D-alanine [periplasm] + ATP [cytosol] + H2O [cytosol] → ADP [cytosol] + D-Alanyl-D-alanine [cytosol] + H+ [cytosol] + Phosphate [cytosol] | several | - | SbBS512_E1750 and ddpB and yddQ and SbBS512_E1747 and SbBS512_E1746 | -
Adenosine transport in via proton symport (periplasm) | Adenosine [periplasm] + H+ [periplasm] → Adenosine [cytosol] + H+ [cytosol] | several | - | nupG or nupC | -
L-alanine transport via ABC system (periplasm) | L-Alanine [periplasm] + ATP [cytosol] + H2O [cytosol] → ADP [cytosol] + L-Alanine [cytosol] + H+ [cytosol] + Phosphate [cytosol] | several | - | livF and livG and livH and livJ and livM | -
L-alanine transport in via proton symport (periplasm) | L-Alanine [periplasm] + H+ [periplasm] ⇌ L-Alanine [cytosol] + H+ [cytosol] | several | - | - | -
L-alanine transport in via proton symport (periplasm) | L-Alanine [periplasm] + H+ [periplasm] → L-Alanine [cytosol] + H+ [cytosol] | several | - | cycA | -
L-alanine transport in via sodium symport (periplasm) | L-Alanine [periplasm] + Sodium [periplasm] → L-Alanine [cytosol] + Sodium [cytosol] | several | - | agcS | -
L-ascorbate transport via PEP:Pyr PTS (periplasm) | L-Ascorbate [periplasm] + Phosphoenolpyruvate [cytosol] → L-ascorbate-6-phosphate [cytosol] + Pyruvate [cytosol] | several | - | ptsH and ptsI and ulaC and ulaB and ulaA | -
L-asparagine transport via ABC system (periplasm) | L-Asparagine [periplasm] + ATP [cytosol] + H2O [cytosol] → ADP [cytosol] + L-Asparagine [cytosol] + H+ [cytosol] + Phosphate [cytosol] | several | - | - | -
L-asparagine reversible transport via proton symport (periplasm) | L-Asparagine [periplasm] + H+ [periplasm] ⇌ L-Asparagine [cytosol] + H+ [cytosol] | several | - | ansP | -
Arsenite efflux via ATP hydrolysis (periplasm) | Arsenite [cytosol] + ATP [cytosol] + H2O [cytosol] → ADP [cytosol] + Arsenite [periplasm] + H+ [cytosol] + Phosphate [cytosol] | several | 3.6.3.16 | arsB | -
Aspartate transport via proton symport (2 H) (periplasm) | L-Aspartate [periplasm] + 2 H+ [periplasm] → L-Aspartate [cytosol] + 2 H+ [cytosol] | several | - | dctA | -
L-aspartate transport in via proton symport (periplasm) | L-Aspartate [periplasm] + H+ [periplasm] ⇌ L-Aspartate [cytosol] + H+ [cytosol] | several | - | - | -
L-asparate transport via proton symport (3 H) (periplasm) | L-Aspartate [periplasm] + 3 H+ [periplasm] → L-Aspartate [cytosol] + 3 H+ [cytosol] | several | - | dcuA | -
L-aspartate transport in via proton symport (periplasm) | L-Aspartate [periplasm] + H+ [periplasm] → L-Aspartate [cytosol] + H+ [cytosol] | several | - | gltP | -
Aerobactin transport via ABC system (periplasm) | Aerobactin [periplasm] + ATP [cytosol] + H2O [cytosol] → ADP [cytosol] + Aerobactin [cytosol] + H+ [cytosol] + Phosphate [cytosol] | several | - | fhuB and fhuC and fhuD | -
Beta-alanine transport in via proton symport (periplasm) | Beta-Alanine [periplasm] + H+ [periplasm] → Beta-Alanine [cytosol] + H+ [cytosol] | several | - | cycA | -
Biotin transport via proton symport (periplasm) | Biotin [periplasm] + H+ [periplasm] → Biotin [cytosol] + H+ [cytosol] | several | - | - | -
Butanesulfonate transport via ABC system (periplasm) | ATP [cytosol] + Butanesulfonate [periplasm] + H2O [cytosol] → ADP [cytosol] + Butanesulfonate [cytosol] + H+ [cytosol] + Phosphate [cytosol] | several | - | (SbBS512_E2382 and ssuB and ssuC) or (tauA and tauB and tauC) | -
CO2 transporter via diffusion (periplasm) | CO2 [periplasm] ⇌ CO2 [cytosol] | several | - | none (spontaneous) | -
Coprogen transport via ABC system (periplasm) | ATP [cytosol] + Coprogen [periplasm] + H2O [cytosol] → ADP [cytosol] + Coprogen [cytosol] + H+ [cytosol] + Phosphate [cytosol] | several | - | fhuB and fhuC and fhuD | -
Choline transport via ABC system (periplasm) | ATP [cytosol] + Choline [periplasm] + H2O [cytosol] → ADP [cytosol] + Choline [cytosol] + H+ [cytosol] + Phosphate [cytosol] | several | - | SbBS512_E0845 and SbBS512_E0844 and SbBS512_E0843 and osmF | -
Choline transport via proton symport (periplasm) | Choline [periplasm] + H+ [periplasm] → Choline [cytosol] + H+ [cytosol] | several | - | yeaV | -
Chitobiose transport via PEP:Pyr PTS (periplasm) | N,N'-diacetylchitobiose [periplasm] + Phosphoenolpyruvate [cytosol] → Diacetylchitobiose-6-phosphate [cytosol] + Pyruvate [cytosol] | several | - | ptsI | -
D-carnitine transport via ABC system (periplasm) | ATP [cytosol] + D-Carnitine [periplasm] + H2O [cytosol] → ADP [cytosol] + D-Carnitine [cytosol] + H+ [cytosol] + Phosphate [cytosol] | several | - | proV and proW and proX | -
L-carnitine transport via ABC system (periplasm) | ATP [cytosol] + L-Carnitine [periplasm] + H2O [cytosol] → ADP [cytosol] + L-Carnitine [cytosol] + H+ [cytosol] + Phosphate [cytosol] | several | - | proV and proW and proX | -
Crotonobetaine transport via ABC system (periplasm) | ATP [cytosol] + Crotonobetaine [periplasm] + H2O [cytosol] → ADP [cytosol] + Crotonobetaine [cytosol] + H+ [cytosol] + Phosphate [cytosol] | several | - | proV and proW and proX | -
Deoxycytidine transport in via proton symport (periplasm) | Deoxycytidine [periplasm] + H+ [periplasm] → Deoxycytidine [cytosol] + H+ [cytosol] | several | - | nupC or nupG | -
2-dehydro-3-deoxy-D-gluconate transport via proton symport, reversible (periplasm) | 2-Dehydro-3-deoxy-D-gluconate [periplasm] + H+ [periplasm] ⇌ 2-Dehydro-3-deoxy-D-gluconate [cytosol] + H+ [cytosol] | several | - | kdgT | -
Deoxyguanosine transport in via proton symport (periplasm) | Deoxyguanosine [periplasm] + H+ [periplasm] → Deoxyguanosine [cytosol] + H+ [cytosol] | several | - | nupG | -
Dimethyl sulfoxide transport via diffusion (periplasm) | Dimethyl sulfoxide [periplasm] ⇌ Dimethyl sulfoxide [cytosol] | several | - | none (spontaneous) | -
Dihydroxyacetone transport via facilitated diffusion (periplasm) | Dihydroxyacetone [periplasm] ⇌ Dihydroxyacetone [cytosol] | several | - | - | -
D-cysteine uptake via ABC system (periplasm) | ATP [cytosol] + D-Cysteine [periplasm] + H2O [cytosol] → ADP [cytosol] + D-Cysteine [cytosol] + H+ [cytosol] + Phosphate [cytosol] | several | - | - | -
D-serine transport in via proton symport (periplasm) | H+ [periplasm] + D-Serine [periplasm] → H+ [cytosol] + D-Serine [cytosol] | several | - | cycA | -
Deoxyuridine transport in via proton symport (periplasm) | Deoxyuridine [periplasm] + H+ [periplasm] → Deoxyuridine [cytosol] + H+ [cytosol] | several | - | nupG or nupC | -
Deoxyinosine transport in via proton symport (periplasm) | Deoxyinosine [periplasm] + H+ [periplasm] → Deoxyinosine [cytosol] + H+ [cytosol] | several | - | nupG | -
Ethanolamine transport in via proton symport | Ethanolamine [periplasm] + H+ [periplasm] → Ethanolamine [cytosol] + H+ [cytosol] | several | - | - | -
Ethanesulfonate transport via ABC system (periplasm) | ATP [cytosol] + Ethanesulfonate [periplasm] + H2O [cytosol] → ADP [cytosol] + Ethanesulfonate [cytosol] + H+ [cytosol] + Phosphate [cytosol] | several | - | SbBS512_E2382 and ssuB and ssuC | -
Ethanol reversible transport via diffusion (periplasm) | Ethanol [periplasm] ⇌ Ethanol [cytosol] | several | - | none (spontaneous) | -
Fructose-6-phosphate transport via phosphate antiport (periplasm) | D-Fructose 6-phosphate [periplasm] + 2 Phosphate [cytosol] → D-Fructose 6-phosphate [cytosol] + 2 Phosphate [periplasm] | several | - | uhpT | -
Formaldehyde transport via diffusion (periplasm) | Formaldehyde [periplasm] ⇌ Formaldehyde [cytosol] | several | - | none (spontaneous) | -
Cytidine transport in via proton symport (periplasm) | Cytidine [periplasm] + H+ [periplasm] → Cytidine [cytosol] + H+ [cytosol] | several | - | nupC or nupG | -
Enterochelin transport (secretion) | Enterochelin [cytosol] + H+ [periplasm] → Enterochelin [periplasm] + H+ [cytosol] | several | - | SbBS512_E0493 | -
D-fructose transport via PEP:Pyr PTS (periplasm) | D-Fructose [periplasm] + Phosphoenolpyruvate [cytosol] → D-Fructose 1-phosphate [cytosol] + Pyruvate [cytosol] | several | - | fruA and fruB and ptsH and ptsI | -
D-lactate transport via proton symport (periplasm) | H+ [periplasm] + D-Lactate [periplasm] ⇌ H+ [cytosol] + D-Lactate [cytosol] | several | - | lldP | -
Fumarate transport via proton symport (2 H) (periplasm) | Fumarate [periplasm] + 2 H+ [periplasm] → Fumarate [cytosol] + 2 H+ [cytosol] | several | - | dctA | -
Fumarate transport via proton symport (3 H) (periplasm) | Fumarate [periplasm] + 3 H+ [periplasm] → Fumarate [cytosol] + 3 H+ [cytosol] | several | - | dcuA or dcuC | -
Sn-glycerol-3-phosphocholine transport via ABC system (periplasm) | ATP [cytosol] + Sn-Glycero-3-phosphocholine [periplasm] + H2O [cytosol] → ADP [cytosol] + Sn-Glycero-3-phosphocholine [cytosol] + H+ [cytosol] + Phosphate [cytosol] | several | - | ugpA and ugpB and ugpC and SbBS512_E3872 | -
Fructoselysine transport via proton symport (periplasm) | Fructoselysine [periplasm] + H+ [periplasm] → Fructoselysine [cytosol] + H+ [cytosol] | several | - | SbBS512_E3748 | -
Sn-glycerol-3-phosphoethanolamine transport via ABC system (periplasm) | ATP [cytosol] + Sn-Glycero-3-phosphoethanolamine [periplasm] + H2O [cytosol] → ADP [cytosol] + Sn-Glycero-3-phosphoethanolamine [cytosol] + H+ [cytosol] + Phosphate [cytosol] | several | - | ugpA and ugpB and ugpC and SbBS512_E3872 | -
Fructose transport via PEP:Pyr PTS (f6p generating) (periplasm) | D-Fructose [periplasm] + Phosphoenolpyruvate [cytosol] → D-Fructose 6-phosphate [cytosol] + Pyruvate [cytosol] | several | - | manX and manY and manZ and ptsH and ptsI | -
Sn-glycerol-3-phosphoglycerol transport via ABC system (periplasm) | ATP [cytosol] + Glycerophosphoglycerol [periplasm] + H2O [cytosol] → ADP [cytosol] + Glycerophosphoglycerol [cytosol] + H+ [cytosol] + Phosphate [cytosol] | several | - | ugpA and ugpB and ugpC and SbBS512_E3872 | -
Sn-glycerol-3-phosphoethanolamine transport via ABC system (periplasm) | ATP [cytosol] + Sn-Glycero-3-phospho-1-inositol [periplasm] + H2O [cytosol] → ADP [cytosol] + Sn-Glycero-3-phospho-1-inositol [cytosol] + H+ [cytosol] + Phosphate [cytosol] | several | - | ugpA and ugpB and ugpC and SbBS512_E3872 | -
Sn-glycerol-3-phosphoserine transport via ABC system (periplasm) | ATP [cytosol] + Glycerophosphoserine [periplasm] + H2O [cytosol] → ADP [cytosol] + Glycerophosphoserine [cytosol] + H+ [cytosol] + Phosphate [cytosol] | several | - | ugpA and ugpB and ugpC and SbBS512_E3872 | -
L-galactonate transport via proton symport (periplasm) | L-Galactonate [periplasm] + H+ [periplasm] → L-Galactonate [cytosol] + H+ [cytosol] | several | - | yjjL | -
D-galactarte transport via proton symport, reversible (periplasm) | D-Galactarate [periplasm] + H+ [periplasm] ⇌ D-Galactarate [cytosol] + H+ [cytosol] | several | - | gudP or garP | -
Deoxyadenosine transport in via proton symport (periplasm) | Deoxyadenosine [periplasm] + H+ [periplasm] → Deoxyadenosine [cytosol] + H+ [cytosol] | several | - | nupG or nupC | -
Glucose-6-phosphate transport via phosphate antiport (periplasm) | D-Glucose 6-phosphate [periplasm] + 2 Phosphate [cytosol] → D-Glucose 6-phosphate [cytosol] + 2 Phosphate [periplasm] | several | - | uhpT | -
Galactitol transport via PEP:Pyr PTS (periplasm) | Galactitol [periplasm] + Phosphoenolpyruvate [cytosol] → Galactitol 1-phosphate [cytosol] + Pyruvate [cytosol] | several | - | gatA and gatB and gatC and ptsH and ptsI | -
D-galacturonate transport via proton symport, reversible (periplasm) | D-Galacturonate [periplasm] + H+ [periplasm] ⇌ D-Galacturonate [cytosol] + H+ [cytosol] | several | - | exuT | -
D-glucarate transport via proton symport, reversible (periplasm) | D-Glucarate [periplasm] + H+ [periplasm] ⇌ D-Glucarate [cytosol] + H+ [cytosol] | several | - | garP or gudP | -
D-galactose transport via ABC system (periplasm) | ATP [cytosol] + D-Galactose [periplasm] + H2O [cytosol] → ADP [cytosol] + D-Galactose [cytosol] + H+ [cytosol] + Phosphate [cytosol] | several | 3.6.3.17 | (mglA and mglB and mglC) or (SbBS512_E4853 and SbBS512_E4856 and ytfR and SbBS512_E4854) | -
D-glucuronate transport via proton symport, reversible (periplasm) | D-Glucuronate [periplasm] + H+ [periplasm] ⇌ D-Glucuronate [cytosol] + H+ [cytosol] | several | - | kdgT or exuT | -
D-galactose transport in via proton symport (periplasm) | D-Galactose [periplasm] + H+ [periplasm] → D-Galactose [cytosol] + H+ [cytosol] | several | - | galP | -
D-Glucosamine 6-phosphate transport via phosphate antiport (periplasm) | D-Glucosamine 6-phosphate [periplasm] + 2 Phosphate [cytosol] → D-Glucosamine 6-phosphate [cytosol] + 2 Phosphate [periplasm] | several | - | uhpT | -
D-glucose transport via ABC system (periplasm) | ATP [cytosol] + D-Glucose [periplasm] + H2O [cytosol] → ADP [cytosol] + D-Glucose [cytosol] + H+ [cytosol] + Phosphate [cytosol] | several | 3.6.3.17 | mglA and mglB and mglC | -
D-glucose transport via PEP:Pyr PTS (periplasm) | D-Glucose [periplasm] + Phosphoenolpyruvate [cytosol] → D-Glucose 6-phosphate [cytosol] + Pyruvate [cytosol] | several | - | (crr and malX and ptsH and ptsI) or (crr and ptsG and ptsH and ptsI) or (manX and manY and manZ and ptsH and ptsI) | -
D-glucose transport in via proton symport (periplasm) | D-Glucose [periplasm] + H+ [periplasm] → D-Glucose [cytosol] + H+ [cytosol] | several | - | galP | -
D-glucosamine transport via PEP:Pyr PTS (periplasm) | D-Glucosamine [periplasm] + Phosphoenolpyruvate [cytosol] → D-Glucosamine 6-phosphate [cytosol] + Pyruvate [cytosol] | several | - | manX and manY and manZ and ptsH and ptsI | -
L-glutamine transport via ABC system (periplasm) | ATP [cytosol] + L-Glutamine [periplasm] + H2O [cytosol] → ADP [cytosol] + L-Glutamine [cytosol] + H+ [cytosol] + Phosphate [cytosol] | several | 3.6.3.21 | glnH and glnP and glnQ | -
L-glutamate transport via proton symport, reversible (periplasm) | L-Glutamate [periplasm] + H+ [periplasm] ⇌ L-Glutamate [cytosol] + H+ [cytosol] | several | - | gltP | -
4-aminobutyrate/glutamate antiport (periplasm) | 4-Aminobutanoate [cytosol] + L-Glutamate [periplasm] ⇌ 4-Aminobutanoate [periplasm] + L-Glutamate [cytosol] | several | - | gadC | -
4-aminobutyrate transport in via proton symport (periplasm) | 4-Aminobutanoate [periplasm] + H+ [periplasm] → 4-Aminobutanoate [cytosol] + H+ [cytosol] | several | - | gabP | -
D-gluconate transport via proton symport, reversible (periplasm) | D-Gluconate [periplasm] + H+ [periplasm] ⇌ D-Gluconate [cytosol] + H+ [cytosol] | several | - | gntU or gntT | -
Na+/glutamate symport (periplasm) | L-Glutamate [periplasm] + Sodium [periplasm] → L-Glutamate [cytosol] + Sodium [cytosol] | several | - | gltS | -
Glyceraldehyde facilitated diffusion (periplasm) | D-Glyceraldehyde [periplasm] ⇌ D-Glyceraldehyde [cytosol] | several | - | glpF | -
Glycine betaine transport via ABC system (periplasm) | ATP [cytosol] + Glycine betaine [periplasm] + H2O [cytosol] → ADP [cytosol] + Glycine betaine [cytosol] + H+ [cytosol] + Phosphate [cytosol] | several | - | SbBS512_E0845 and SbBS512_E0844 and SbBS512_E0843 and osmF | -
Glycine betaine transport via proton symport (periplasm) | Glycine betaine [periplasm] + H+ [periplasm] → Glycine betaine [cytosol] + H+ [cytosol] | several | - | yeaV | -
Sn-Glycerol 2-phosphate transport via ABC system (periplasm) | ATP [cytosol] + Glycerol 2-phosphate [periplasm] + H2O [cytosol] → ADP [cytosol] + Glycerol 2-phosphate [cytosol] + H+ [cytosol] + Phosphate [cytosol] | several | - | ugpA and ugpB and ugpC and SbBS512_E3872 | -
Sn-Glycerol 3-phosphate transport via ABC system (periplasm) | ATP [cytosol] + Glycerol 3-phosphate [periplasm] + H2O [cytosol] → ADP [cytosol] + Glycerol 3-phosphate [cytosol] + H+ [cytosol] + Phosphate [cytosol] | several | 3.6.3.20 | ugpA and ugpB and ugpC and SbBS512_E3872 | -
Glycerol-3-phosphate : phosphate antiporter (periplasm) | Glycerol 3-phosphate [periplasm] + Phosphate [cytosol] → Glycerol 3-phosphate [cytosol] + Phosphate [periplasm] | several | - | glpT | -
Glycolate transport via proton symport, reversible (periplasm) | Glycolate [periplasm] + H+ [periplasm] ⇌ Glycolate [cytosol] + H+ [cytosol] | several | - | lldP | -
Glycolate transport via sodium symport (periplasm) | Glycolate [periplasm] + Sodium [periplasm] → Glycolate [cytosol] + Sodium [cytosol] | several | - | actP | -
D-glycerate transport via proton symport, reversible (periplasm) | (R)-Glycerate [periplasm] + H+ [periplasm] ⇌ (R)-Glycerate [cytosol] + H+ [cytosol] | several | - | gudP or garP | -
Glycerol transport via channel (periplasm) | Glycerol [cytosol] ⇌ Glycerol [periplasm] | several | - | glpF (can also be spontaneous) | -
D-alanine transport in via proton symport (periplasm) | D-Alanine [periplasm] + H+ [periplasm] → D-Alanine [cytosol] + H+ [cytosol] | several | - | cycA | -
Glycine transport in via proton symport (periplasm) | Glycine [periplasm] + H+ [periplasm] → Glycine [cytosol] + H+ [cytosol] | several | - | cycA or yeaV | -
Glycine transport in via proton symport (periplasm) | Glycine [periplasm] + H+ [periplasm] ⇌ Glycine [cytosol] + H+ [cytosol] | several | - | - | -
Glycine transport in via sodium symport (periplasm) | Glycine [periplasm] + Sodium [periplasm] → Glycine [cytosol] + Sodium [cytosol] | several | - | agcS | -
Guanine transport in via proton symport (periplasm) | Guanine [periplasm] + H+ [periplasm] → Guanine [cytosol] + H+ [cytosol] | several | - | yicE | -
Guanine transport via diffusion (periplasm) | Guanine [periplasm] ⇌ Guanine [cytosol] | several | - | - | -
H2O transport via diffusion (periplasm) | H2O [periplasm] ⇌ H2O [cytosol] | several | - | aqpZ (can also be spontaneous) | -
H2s transport (periplasm) | Hydrogen sulfide [cytosol] → Hydrogen sulfide [periplasm] | several | - | none (spontaneous) | -
Hydrogen transport diffusion (periplasm) | Hydrogen [periplasm] ⇌ Hydrogen [cytosol] | several | - | none (spontaneous) | -
Guanosine transport in via proton symport (periplasm) | Guanosine [periplasm] + H+ [periplasm] → Guanosine [cytosol] + H+ [cytosol] | several | - | nupG | -
M-diaminopimelic acid ABC transport (periplasm) | Meso-2,6-Diaminoheptanedioate [periplasm] + ATP [cytosol] + H2O [cytosol] → Meso-2,6-Diaminoheptanedioate [cytosol] + ADP [cytosol] + H+ [cytosol] + Phosphate [cytosol] | several | - | - | -
L-homoserineserine efflux via proton symport | H+ [periplasm] + L-Homoserine [cytosol] → H+ [cytosol] + L-Homoserine [periplasm] | several | - | rhtA or rhtB | -
L-histidine transport via ABC system (periplasm) | ATP [cytosol] + H2O [cytosol] + L-Histidine [periplasm] → ADP [cytosol] + H+ [cytosol] + L-Histidine [cytosol] + Phosphate [cytosol] | several | 3.6.3.21 | hisJ and hisM and hisP and hisQ | -
L-histidine reversible transport via proton symport (periplasm) | H+ [periplasm] + L-Histidine [periplasm] ⇌ H+ [cytosol] + L-Histidine [cytosol] | several | - | aroP | -
Inosine transport in via proton symport (periplasm) | H+ [periplasm] + Inosine [periplasm] → H+ [cytosol] + Inosine [cytosol] | several | - | nupG | -
Hypoxanthine transport (periplasm) | Hypoxanthine [periplasm] ⇌ Hypoxanthine [cytosol] | several | - | - | -
Isethionate transport via ABC system (periplasm) | ATP [cytosol] + H2O [cytosol] + Isethionic acid [periplasm] → ADP [cytosol] + H+ [cytosol] + Isethionic acid [cytosol] + Phosphate [cytosol] | several | - | (tauA and tauB and tauC) or (SbBS512_E2382 and ssuB and ssuC) | -
KDO(2)-lipid IV A transport via ABC system (periplasm) | ATP [cytosol] + H2O [cytosol] + KDO(2)-lipid IV(A) [cytosol] → ADP [cytosol] + H+ [cytosol] + KDO(2)-lipid IV(A) [periplasm] + Phosphate [cytosol] | several | - | msbA | -
L-lactate reversible transport via proton symport (periplasm) | H+ [periplasm] + L-Lactate [periplasm] ⇌ H+ [cytosol] + L-Lactate [cytosol] | several | - | lldP | -
L-isoleucine transport via ABC system (periplasm) | ATP [cytosol] + H2O [cytosol] + L-Isoleucine [periplasm] → ADP [cytosol] + H+ [cytosol] + L-Isoleucine [cytosol] + Phosphate [cytosol] | several | - | livF and livG and livH and livJ and livM | -
L-isoleucine reversible transport via proton symport (periplasm) | H+ [periplasm] + L-Isoleucine [periplasm] ⇌ H+ [cytosol] + L-Isoleucine [cytosol] | several | - | brnQ | -

Subsystem: Transport, Inner Membrane